ZKSCAN2: pathway-derived functional interactions
Reactome functional interaction network. Organism: Homo sapiens.

- ZKSCAN2 is acted on by [expression control] CEBPB, E2F4, EP300, FOS, JUN, JUND, MAX, PRDM1, RFX5, SMARCC1, STAT3, TFAP2A, TFAP2C.